PRD1 (SGD:S000000562)
Organism: Saccharomyces cerevisiae S288C
Type: Gene Ontology causal activity model

Annotated activities:
- PRD1 has metalloendopeptidase activity [direct assay: PMID 8218194]
- PRD1 acts in proteolysis [mutant phenotype: PMID 8307027]
- PRD1 has zinc ion binding [automatically integrated combinatorial: PMID 30358795]
Other statements:
- PRD1 (located in Golgi apparatus) [direct assay: PMID 8218194]
- PRD1 (located in cytoplasm) [high throughput direct assay: PMID 14562095]
- PRD1 (located in fungal-type vacuole) [direct assay: PMID 8218194]
- PRD1 (located in mitochondrial intermembrane space) [direct assay: PMID 8307027]
- PRD1 (located in mitochondrion) [high throughput direct assay: PMID 16823961]